# CHD6 (chromodomain helicase DNA binding protein 6)

Organism: Homo sapiens
Source: CollecTRI2
Regulator class: candidate transcription cofactor
Content: signed links from curated resources and from text mining of abstracts (ExTRI2); counts in brackets are statements of an increase or a decrease

Activated targets (3):
- CFTR (CF transmembrane conductance regulator): ExTRI2; PMID 25631877
- NQO1 (NAD(P)H quinone dehydrogenase 1): ExTRI2; PMID 16314513
- TMEM65 (transmembrane protein 65): ExTRI2 (2 up, 0 down); PMID 36473865
